Relations of Homo sapiens GSTO2 in Comparative Toxicogenomics Database, through Pathway Commons
This database curates links between chemicals and genes. Its gene-to-gene pairs are inferred by rule, often only because both genes are linked to the same chemical, so the cited papers may not show a direct effect.

GSTO2 catalyses a step that precedes the step catalysed by ABCC4 [PMID 24870404, 27659809, 32650499]; GSTT1 [PMID 17431481, 32650499].
GSTO2 changes the state of APP [PMID 21440049, 32650499]; CASP6 [PMID 21912678, 32650499]; PTK2 [PMID 15276415, 19465042, 23994116, 32650499].
GSTO2 controls consumption of Arsenic [PMID 16638819, 18414634, 21094982, 32650499].
GSTO2 controls production of dimethylarsinic acid [PMID 32650499].
GSTO2 has its expression controlled by PPARA [PMID 19710929].
GSTO2 is affected by 17beta-estradiol [PMID 22574217]; 2,3,7,8-tetrachlorodibenzodioxine [PMID 20106945, 21632981]; 5-aza-2'-deoxycytidine [PMID 23300844]; Arsenic [PMID 33434570]; N(alpha)-methyl-L-tryptophan [PMID 31054353]; N-benzyloxycarbonyl-L-leucyl-L-leucyl-L-leucinal [PMID 33434570]; aflatoxin B1 [PMID 27153756]; amiodarone [PMID 19774075]; benzo[a]pyrene [PMID 27901495, 32234424]; bis(2-ethylhexyl) phthalate [PMID 31163220]; carbamazepine [PMID 25979313]; cisplatin [PMID 23300844]; copper(II) sulfate [PMID 19549813]; entinostat [PMID 27188386]; pirinixic acid [PMID 19710929]; propanal [PMID 26079696]; quercetin [PMID 21632981]; urethane [PMID 28818685]; valproic acid [PMID 25979313, 29154799].